Organism: Psychrobacter arcticus (strain DSM 17307 / VKM B-2377 / 273-4)

Sub-pathway: 5-aminolevulinate from L-glutamyl-tRNA(Glu)
Step 1 of 2: Glutamyl-tRNA reductase, gene hemA (Psyc_0176), UniProt Q4FVA9, EC 1.2.1.70
  (S)-4-amino-5-oxopentanoate + tRNA(Glu) + NADP(+) = L-glutamyl-tRNA(Glu) + NADPH + H(+) [RHEA:12344]
  Evidence for the pathway: by sequence model
Step 2 of 2: Glutamate-1-semialdehyde 2,1-aminomutase, gene hemL (Psyc_0161), UniProt Q4FVC4, EC 5.4.3.8
  (S)-4-amino-5-oxopentanoate = 5-aminolevulinate [RHEA:14265]
  Cofactors: pyridoxal 5'-phosphate
  Location: Cytoplasm
  Evidence for the pathway: by sequence model

Sub-pathway: coproporphyrinogen-III from 5-aminolevulinate
Step 4 of 4: Uroporphyrinogen decarboxylase, gene hemE (Psyc_1502), UniProt Q4FRK8, EC 4.1.1.37
  uroporphyrinogen III + 4 H(+) = coproporphyrinogen III + 4 CO2 [RHEA:19865]
  Location: Cytoplasm
  Function: Catalyzes the decarboxylation of four acetate groups of uroporphyrinogen-III to yield coproporphyrinogen-III.
  Evidence for the pathway: by sequence model

Pathway: protoporphyrin-IX biosynthesis (porphyrin-containing compound metabolism) in Psychrobacter arcticus (strain DSM 17307 / VKM B-2377 / 273-4).
